Sprouty2—a Novel Therapeutic Target in the Nervous System?.
Sprouty2—a Novel Therapeutic Target in the Nervous System?. Barbara Hausott, et al. Mol Neurobiol. 2019;56(6):3897-3903. PMC6505497, Fig. 4

Activation of Spry2 (conserved cysteine-rich region in green) in response to receptor tyrosine kinase (RTK) stimulation is induced by Src kinase (Y55 phosphorylation, Y53 for Spry4) followed by phosphatase recruitment (PP2A) which dephosphorylates serines 112 and 115. This results in conformational change at the C-terminal proline-rich binding site for GRB2 (light blue, present in Spry2 only) that now becomes accessible and prevents interaction with SOS required for downstream ERK activation (interacting proteins indicated in light gray boxes). Other binding partners and covalent modifiers (listed in dark gray boxes) have been demonstrated to interact mainly with human Spry2. Based on sequence similarities and experimental evidence, however, many of them also bind Spry1 and Spry4 [, ]. Spry4 has been shown to inhibit the ERK pathway predominantly by interaction with SOS1, and all Sprouties may form functionally active hetero- and homo-oligomers through their C-terminal domains []. Src, non-receptor kinase; C-Cbl, Casitas b-lineage lymphoma ubiquitin E3 ligase; CIN85, Cbl-interacting protein of 85 kD; PLCγ, phospholipase Cγ; SIAH2, seven in absentia homolog ubiquitin E3 ligase; PP2A, protein phosphatase 2A; PKC, protein kinase C; Tesk1, testicular protein kinase 1; CK, casein kinase; DYRK1A, dual-specificity tyrosine-phosphorylation-regulated kinase 1A

Possible Homo sapiens genes, matched automatically to the figure's text: RAF1, TESK1, DYRK1A, SRC, FRS2, GRB2, SIAH2
